Tial1: innate immunity interactions
Curated in InnateDB. Organism: Mus musculus.

- Myod1 interacts with Tial1 (physical association; Myod1 rna). coimmunoprecipitation, skeletal muscle myoblast, myoblast cell line, PMID 17237228
- Tnf interacts with Tial1 (physical association; Tnf rna). electrophoretic mobility supershift assay, macrophage, ascites, PMID 10921895